Reaction class: C1b-C8x:*-*:C5a+C5a-C8y+C8y; C5a-C8y:*-*:C1b+C2b+O5a-C8x+C8x+O1a; C5a-C8y:O5a+*-*+C8y:C1b+C1b-C1b+C8x; C6a-C8y:O6a+*-*+C8y:C2b+O6a-C8x+O1a
KEGG reaction class RC00737 (atom-type changes at the reaction centre, the different atoms and the matched atoms)

Substrate-product pairs
  Homogentisate / 4-Maleylacetoacetate

Reactions
  Homogentisate + Oxygen <=> 4-Maleylacetoacetate (R02519)

Pathways
  Tyrosine metabolism (rn00350)
  Styrene degradation (rn00643)
  Metabolic pathways (rn01100)
  Microbial metabolism in diverse environments (rn01120)

Orthologs
  homogentisate 1,2-dioxygenase [EC:1.13.11.5] (K00451)
